Crystal Violet (cpd30665) in ModelSEED biochemistry

formula C25H31ClN3, charge 0, mass 408.0

Formed in:
- Crystal Violet [inside] <=> Crystal Violet [outside] (rxn39108)